A KEGG ortholog group

[Functional classification]
KEGG Orthology (KO) > Not Included in Pathway or Brite > Unclassified: genetic information processing > Viral proteins

The ortholog described above: Staphylococcus phage endonuclease
KEGG ortholog K27441
